Pathway figure: Inhibition of neutrophil extracellular traps alleviates blood–brain barrier disruption and cognitive dysfunction via Wnt3/Beta-catenin/TCF4 signaling in sepsis-associated encephalopathy
Paper: Inhibition of neutrophil extracellular traps alleviates blood–brain barrier disruption and cognitive dysfunction via Wnt3/β-catenin/TCF4 signaling in sepsis-associated encephalopathy. Jianhe Yue, et al. J Neuroinflammation. 2025;22(NA). PMC11917101, F11
Possible Homo sapiens genes, matched automatically to the figure's text: MPO, WNT3, CTNNB1, CDH5, TCF4

Caption: Mechanism diagram illustrating how NETs affect endothelial cell barrier function by activating the Wnt3/β-catenin/TCF4 signaling pathway
